Data on one enzyme class from the literature (BRENDA) (part 6 of 9)
Reaction: Transfers a segment of a (1->4)-alpha-D-glucan chain to a primary hydroxy group in a similar glucan chain

Variants (continued):
- delN238-S247 (loop-truncated mutant exhibits a 2-fold increase in activity relative to the wild type enzyme. The branching activity of the deletion variant is decreased. In the wild type enzyme, the degree of polymerization of the reaction products has peaks ranging from 7 to 12, while the loop-truncated mutant has peaks in the range of degree of polymerization 10 to 13, indicating that the chain lengths of the reaction products are slightly longer than that of the wild type enzyme. The flexible loop is associated with the catalytic process of GH57 glycogen branching enzymes and plays an important role in the branching activity and the variable lengths of the branches); Pyrococcus horikoshii OT3 [Na 2017]
- DELTA1-112 (the wild-type enzyme transfers mainly chains with a degree of polymerization of 8-14, the mutant enzyme DELTA1-112 transfers a greater propertion of chains with higher degree of polymerization, 15-20); Escherichia coli [Devillers 2003]
- DELTA1-112 truncated enzyme transferrs a greater amount of longer chains than the wild-type enzyme; Escherichia coli [Binderup 2002]
- DELTA1-63 (the wild-type enzyme transfers mainly chains with a degree of polymerization of 8-14, mutant enzyme has a pattern of transferred chains, 10-20); Escherichia coli [Devillers 2003]
- DELTA1-83 (the wild-type enzyme transfers mainly chains with a degree of polymerization of 8-14, mutant enzyme has a pattern of transferred chains, 10-20); Escherichia coli [Devillers 2003]
- E185Q (enzymatic activity is abolished); Pyrococcus horikoshii OT3 [Na 2017]
- E399A (mutant with about 5% relative enzyme activity compared to wild-type enzyme); Oryza sativa [Vu 2008]
- E399Q (supposed general acid/base residue, crystallization data); Oryza sativa [Chaen 2012]
- E513D (site-directed mutagenesis, the mutant shows a much lower activity compared to wild-type enzyme mSBEIIa); Zea mays [Li 2015]
- G468D (mutant with about 95% relative enzyme activity compared to wild-type enzyme); Oryza sativa [Vu 2008]
- H24A (H24A-PvSBE2 enzyme shows 38.3% of the specific activity of the wild type enzyme. The large decrease in the specific activities of the mutant is predominatly attributed to the reduced Vmax value.); Phaseolus vulgaris [Hamada 2007]
- H275A (mutant without enzyme activity); Oryza sativa [Vu 2008]
- H467A (mutant without enzyme activity); Oryza sativa [Vu 2008]
- I571D (the mutant shows increased thermostability and activity nearly identical to that of the wild type enzyme); Parageobacillus thermoglucosidasius [Ban 2020b]
- M349H (the mutant shows a slight decrease in specific activity compared with that of wild type enzyme); Parageobacillus thermoglucosidasius [Liu 2017b]
- M349S (the mutant shows 21.1% increase in specific activity compared with that of wild type enzyme. The mutant displays 24.2% enhancement in the alpha-1,6-glycosidic linkage ratio of potato starch samples); Parageobacillus thermoglucosidasius [Liu 2017b]
- M349T (the mutant shows 24.5% increase in specific activity compared with that of wild type enzyme. The mutant displays 24.2% enhancement in the alpha-1,6-glycosidic linkage ratio of potato starch samples); Parageobacillus thermoglucosidasius [Liu 2017b]
- M349Y (the mutant displays a significant (33.9%) reduction in specific activity compared with that of wild type enzyme); Parageobacillus thermoglucosidasius [Liu 2017b]
- Q231K (the mutant shows increased thermostability and activity nearly identical to that of the wild type enzyme); Parageobacillus thermoglucosidasius [Ban 2020b]
- Q231R (the mutant shows increased thermostability and activity nearly identical to that of the wild type enzyme); Parageobacillus thermoglucosidasius [Ban 2020b]
- R28A (R28A-PvSBE2 enzyme shows 10.7% of the specific activity of the wild type enzyme. The large decrease in the specific activities of the mutant is predominatly attributed to the reduced Vmax value.); Phaseolus vulgaris [Hamada 2007]
- R28K (R28K-PvSBE2 enzyme shows 93.5% of the specific activity of the wild type enzyme.); Phaseolus vulgaris [Hamada 2007]
- R342A (mutant with about 15% relative enzyme activity compared to wild-type enzyme); Oryza sativa [Vu 2008]
- R363K (site-directed mutagenesis, the mutant shows similar activity as the wild-type enzyme mSBEIIa); Zea mays [Li 2015]
- R384A (mutation causes almost complete inactivation); Zea mays [Libessart 1998]
- R384E (mutation causes almost complete inactivation); Zea mays [Libessart 1998]
- R384K (residual activity of the mutant enzyme is 5% of the wild-type enzyme); Zea mays [Libessart 1998]
- R384Q (mutation causes almost complete inactivation); Zea mays [Libessart 1998]
- R384S (mutation causes almost complete inactivation); Zea mays [Libessart 1998]
- R456K (site-directed mutagenesis, the mutant shows similar activity compared to wild-type enzyme mSBEIIa); Zea mays [Li 2015]
- S147A (site-directed mutagenesis); Zea mays [Makhmoudova 2014]
- S204A (site-directed mutagenesis); Zea mays [Makhmoudova 2014]
- S286A (site-directed mutagenesis); Zea mays [Makhmoudova 2014]
- S286A/S297A/S649A (site-directed mutagenesis); Zea mays [Makhmoudova 2014]
- S297A (site-directed mutagenesis); Zea mays [Makhmoudova 2014]
- S297A/S298A (site-directed mutagenesis); Zea mays [Makhmoudova 2014]
- S298A (site-directed mutagenesis); Zea mays [Makhmoudova 2014]
- S349F (site-directed mutagenesis, creates an additional binding site for glucose, the mutant shows a much lower activity compared to wild-type enzyme mSBEIIa); Zea mays [Li 2015]
- S568A (site-directed mutagenesis); Zea mays [Makhmoudova 2014]
- S598A (site-directed mutagenesis); Zea mays [Makhmoudova 2014]
- S649A (site-directed mutagenesis); Zea mays [Makhmoudova 2014]
- S659A (site-directed mutagenesis); Zea mays [Makhmoudova 2014]
- S699A (site-directed mutagenesis); Zea mays [Makhmoudova 2014]
- S705A (site-directed mutagenesis); Zea mays [Makhmoudova 2014]
- T339D (the mutant shows increased thermostability and activity nearly identical to that of the wild type enzyme); Parageobacillus thermoglucosidasius [Ban 2020b]
- T339E (the mutant shows increased thermostability and activity nearly identical to that of the wild type enzyme); Parageobacillus thermoglucosidasius [Ban 2020b]
- truncated enzyme form missing the first 107 amino- (the purified full-length enzyme is poorly soluble and forms aggregates, which are inactive, at concentrations above 1 mg/ml. In contrast, the truncated form can be concentrated to 6 mg/ml without a visible signs of aggregation or loss of activity on concentration); Escherichia coli [Hilden 2000]
- W22A (complete loss of activity); Pyrococcus horikoshii OT3 [Na 2017]
- Y235A (mutant with about 15% relative enzyme activity compared to wild-type enzyme); Oryza sativa [Vu 2008]
- Y300A (mutant enzyme shows less than 1% of the wild-type activity); Escherichia coli [Mikkelsen 2001]
- Y300D (mutant enzyme shows less than 1% of the wild-type activity); Escherichia coli [Mikkelsen 2001]
- Y300F (mutant enzyme shows 25% of the wild-type activity, no effect on Km-value, heat stability is lowered significantly compared to that of the wild-type enzyme, lower relative activity at elevated temperatures compared to wild-type enzyme); Escherichia coli [Mikkelsen 2001]
- Y300L (mutant enzyme shows less than 1% of the wild-type activity); Escherichia coli [Mikkelsen 2001]
- Y300S (mutant enzyme shows less than 1% of the wild-type activity); Escherichia coli [Mikkelsen 2001]
- Y300W (mutant enzyme shows less than 1% of the wild-type activity); Escherichia coli [Mikkelsen 2001]
- Y352F (site-directed mutagenesis, , the mutant shows a much lower activity compared to wild-type enzyme mSBEIIa); Zea mays [Li 2015]

Subunits:
- branching enzymes are multidomain proteins, GH13-type BEs contain (from N- to C-terminal end) carbohydrate binding module 48 (CBM48), catalytic domain (i.e. domain A), and domain C, isozyme domain structure comparisons, overview; Cyanobacterium sp. [Suzuki 2015]
- isoform IIb assembles to trimer with starch synthase I and starch synthase IIa. Starch synthase IIa is at the core of the complex, interacting with starch synthase I and starch branching enzyme IIb, which do not interact directly with each other; Zea mays [Liu 2012]
- six distinct oligosaccharide binding sites on the surface of the branching enzyme, most of which surround the edge of the beta-barrel domain and are quite far from the active site; Escherichia coli [Feng 2015]
- x * 66000, SDS-PAGE; Pyrococcus horikoshii [Park 2019]
- x * 70000, SDS-PAGE; Caldicellulosiruptor bescii [Park 2019]
- x * 73000, SDS-PAGE; Rhodothermus marinus [Wang 2019]
- x * 73200, calculated from amino acid sequence; Rhodothermus marinus [Wang 2019]
- x * 75000, SDS-PAGE; Parageobacillus thermoglucosidasius [Liu 2017a]
- x * 77262, sequence calculation of His-tagged isozyme BE3, x * 66000, recombinant His-tagged isozyme BE3, SDS-PAGE; Cyanobacterium sp. [Suzuki 2015]
- x * 78430, calculated from amino acid sequence; Geobacillus mahadia [Mohtar 2016]
- x * 78781, sequence calculation of His-tagged isozyme BE2, x * 69000, recombinant His-tagged isozyme BE2, SDS-PAGE; Cyanobacterium sp. [Suzuki 2015]
- x * 84000, SDS-PAGE; Dickeya chrysanthemi [Lim 2003]
- x * 84000, recombinant enzyme, SDS-PAGE; Thermomonospora curvata [Fan 2016]
- x * 84900, calculated from amino acid sequence; Paenibacillus sp. SSG-1 [Xu 2016]
- x * 85000, SDS-PAGE; Paenibacillus sp. SSG-1 [Xu 2016]
- x * 91000, His-Patch thioredoxin-tagged enzyme, SDS-PAGE; Geobacillus mahadia [Mohtar 2016]
- x * 94125, sequence calculation of His-tagged isozyme BE1, x * 88000, recombinant His-tagged isozyme BE1, SDS-PAGE; Cyanobacterium sp. [Suzuki 2015]
- monomer (1 * 100000, isoenzyme SBE1, SDS-PAGE); Phaseolus vulgaris [Hamada 2001]
- monomer (1 * 103000, SDS-PAGE); Solanum tuberosum [Blennow 1991]
- monomer (1 * 70000-90000, SDS-PAGE); Zea mays [Boyer 1978]
- monomer (1 * 71000, SDS-PAGE); Oryctolagus cuniculus [Zimmermann 1983, Caudwell 1980]
- monomer (1 * 77000, SDS-PAGE); Oryctolagus cuniculus [Caudwell 1980]
- monomer (1 * 77000, enzyme KBE2, SDS-PAGE); Phaseolus vulgaris [Nozaki 2001]
- monomer (1 * 80000, SDS-PAGE); Neurospora crassa, Solanum tuberosum [Matsumoto 1983, Khoshnoodi 1996]
- monomer (1 * 80000, enzyme KBE1, SDS-PAGE); Phaseolus vulgaris [Nozaki 2001]
- monomer (1 * 81030, sequence calculaiton, 1 * 78200, recombinant enzyme, SDS-PAGE); Rhizomucor miehei [Wu 2014]
- monomer (1 * 81932, isoenzyme SBE2, calculation from nucleotide sequence); Phaseolus vulgaris [Hamada 2001]
- monomer (1 * 82000, isoenzyme SBE2, SDS-PAGE); Phaseolus vulgaris [Hamada 2001]
- monomer (1 * 84000, SDS-PAGE); Escherichia coli [Boyer 1977]
- monomer (1 * 85000, SDS-PAGE); Solanum tuberosum [Borovsky 1975b]
- monomer (1 * 86313, calculation from nucleotide sequence); Bergeriella denitrificans [Büttcher 1999]
- monomer (1 * 88590, isoenzyme SBE1, calculation from nucleotide sequence); Phaseolus vulgaris [Hamada 2001]

Molecular weight:
- 100000 Da (1 * 100000, isoenzyme SBE1, SDS-PAGE); Phaseolus vulgaris [Hamada 2001]
- 103000 Da (native PAGE); Solanum tuberosum [Blennow 1991]
- 108000 Da (Western blot); Vigna radiata [Ko 2009]
- 40000 Da (gel filtration); Oryza sativa [Smyth 1988]
- 52000 Da (gel filtration); Oryctolagus cuniculus [Zimmermann 1983]
- 558000 Da (TK1436deltaH protein, gel filtration on a Superdex 200 HR 10/30 column); Thermococcus kodakarensis [Murakami 2006]
- 60000 Da (gel filtration); Oryctolagus cuniculus [Caudwell 1980]
- 64000 Da; Solanum tuberosum [Praznik 1992]
- 66000 Da (x * 77262, sequence calculation of His-tagged isozyme BE3, x * 66000, recombinant His-tagged isozyme BE3, SDS-PAGE); Cyanobacterium sp. [Suzuki 2015]
- 69000 Da (x * 78781, sequence calculation of His-tagged isozyme BE2, x * 69000, recombinant His-tagged isozyme BE2, SDS-PAGE); Cyanobacterium sp. [Suzuki 2015]
- 70000-90000 Da; Zea mays [Boyer 1978]
- 71000 Da (1 * 71000, SDS-PAGE); Oryctolagus cuniculus [Zimmermann 1983, Caudwell 1980]
- 72000 Da (SDS-PAGE and non-denaturing PAGE); Anaerobranca gottschalkii [Thiemann 2006]
- 74000 Da (SDS-PAGE); Streptococcus mutans [Kim 2008]
- 75000 Da (SDS-PAGE); Deinococcus geothermalis [Palomo 2009]
- 77000 Da (1 * 77000, SDS-PAGE); Oryctolagus cuniculus [Caudwell 1980]
- 77000 Da (1 * 77000, enzyme KBE2, SDS-PAGE); Phaseolus vulgaris [Nozaki 2001]
- 77262 Da (x * 77262, sequence calculation of His-tagged isozyme BE3, x * 66000, recombinant His-tagged isozyme BE3, SDS-PAGE); Cyanobacterium sp. [Suzuki 2015]
- 78200 Da (1 * 81030, sequence calculaiton, 1 * 78200, recombinant enzyme, SDS-PAGE); Rhizomucor miehei [Wu 2014]
- 78550 Da (calculated molecular mass of the TK1436 protein); Thermococcus kodakarensis [Murakami 2006]
- 78781 Da (x * 78781, sequence calculation of His-tagged isozyme BE2, x * 69000, recombinant His-tagged isozyme BE2, SDS-PAGE); Cyanobacterium sp. [Suzuki 2015]
- 79600 Da (gel filtration, recombinant enzyme); Rhizomucor miehei [Wu 2014]
- 80000 Da (1 * 80000, enzyme KBE1, SDS-PAGE); Phaseolus vulgaris [Nozaki 2001]
- 80000 Da (SDS-PAGE); Deinococcus radiodurans [Palomo 2009]
- 80000 Da (gel filtration); Solanum tuberosum [Khoshnoodi 1996]
- 80000 Da (gel filtration chromatography using Superdex 200 HR10/30 column); Mycobacterium tuberculosis [Garg 2007]
- 80000 Da (isozyme QE I); Oryza sativa [Nakamura 1992]
- 80000 Da (native PAGE); Neurospora crassa [Matsumoto 1983]
- 81030 Da (1 * 81030, sequence calculaiton, 1 * 78200, recombinant enzyme, SDS-PAGE); Rhizomucor miehei [Wu 2014]
- 81932 Da (1 * 81932, isoenzyme SBE2, calculation from nucleotide sequence); Phaseolus vulgaris [Hamada 2001]
- 82000 Da (1 * 82000, isoenzyme SBE2, SDS-PAGE); Phaseolus vulgaris [Hamada 2001]
- 82000 Da (calculation from nucleotide sequence); Sorghum bicolor [Mutisya 2003]
- 84000 Da (1 * 84000, SDS-PAGE); Escherichia coli [Boyer 1977]
- 84000 Da (x * 84000, SDS-PAGE); Dickeya chrysanthemi [Lim 2003]
- 84000 Da (x * 84000, recombinant enzyme, SDS-PAGE); Thermomonospora curvata [Fan 2016]
- 85000 Da (SDS-PAGE at 4°C); Mycobacterium tuberculosis [Garg 2007]
- 85000 Da (isozyme QE II); Oryza sativa [Nakamura 1992]
- 85000 Da (sucrose density gradient centrifugation); Solanum tuberosum [Borovsky 1975b]
- 86060 Da (theoretical mass of the recombinant branching enzyme with N-terminal S-tag and C-terminal His-tag); Mycobacterium tuberculosis [Garg 2007]
- 86313 Da (1 * 86313, calculation from nucleotide sequence); Bergeriella denitrificans [Büttcher 1999]
- 87000 Da (branching enzyme II, sucrose density gradient centrifugation); Escherichia coli [Boyer 1977]
- 87000 Da (calculation from nucleotide sequence); Hordeum vulgare [Mutisya 2003]
- 88000 Da (x * 94125, sequence calculation of His-tagged isozyme BE1, x * 88000, recombinant His-tagged isozyme BE1, SDS-PAGE); Cyanobacterium sp. [Suzuki 2015]
- 88590 Da (1 * 88590, isoenzyme SBE1, calculation from nucleotide sequence); Phaseolus vulgaris [Hamada 2001]
- 90000 Da; Zea mays [Baba 1982]
- 90700 Da (SDS-PAGE and MALDI-TOF-MS analyses); Synechocystis sp. PCC 6803 [Lee 2008b]
- 92000-103000 Da (sucrose density gradient centrifugation); Oryctolagus cuniculus [Gibson 1971]
- 93000 Da (sucrose density gradient centrifugation); Oryctolagus cuniculus [Zimmermann 1983]
- 94125 Da (x * 94125, sequence calculation of His-tagged isozyme BE1, x * 88000, recombinant His-tagged isozyme BE1, SDS-PAGE); Cyanobacterium sp. [Suzuki 2015]
- 95000 Da (branching enzyme I, sucrose density gradient centrifugation); Escherichia coli [Boyer 1977]

pH optimum:
- 5; Streptococcus mutans [Kim 2008]
- 6; Rhodothermus marinus, Pyrococcus horikoshii, Caldicellulosiruptor bescii, Geobacillus mahadia [Yoon 2008, Park 2019, Mohtar 2016]
- 6-6.2; Oryctolagus cuniculus [Illingworth Brown 1966]
- 6.5 (assay at); Rhodothermus marinus [Jensen 2013]
- 6.5 (assay az); Pyrococcus horikoshii OT3 [Na 2017]
- 6.5-8; Zea mays [Baba 1982]
- 6.6; Paenibacillus sp. SSG-1 [Xu 2016]
- 6.6-7.2; Solanum tuberosum [Drummond 1972]
- 6.8-7.4 (citrate buffer); Oryctolagus cuniculus [Gibson 1971]
- 7; Phaseolus vulgaris, Dickeya chrysanthemi, Rhodothermus marinus [Nozaki 2001, Hamada 2001, Lim 2003, Takata 2010, Wang 2019]
- 7 (all assays are perfomed at 30°C with 0.5 microM of protein); Mycobacterium tuberculosis [Garg 2007]
- 7 (assay at); Vigna radiata, Rhodothermus marinus, Mycobacterium tuberculosis [Ko 2009, Roussel 2012, Dkhar 2015]
- 7 (determined by iodine-staining assay); Thermococcus kodakarensis [Murakami 2006]
- 7 (the branching enzyme is optimally active at 50°C and pH 7); Anaerobranca gottschalkii [Thiemann 2006]
- 7.2-7.6 (glucose 1-phosphate buffer); Oryctolagus cuniculus [Gibson 1971]
- 7.4; Oryctolagus cuniculus [Gibson 1971]
- 7.4 (assay at); Zea mays [Li 2015]
- 7.5; Zea mays, Geobacillus stearothermophilus, Bacillus cereus, Cyanobacterium sp., Rhizomucor miehei, Vibrio vulnificus [Takeda 1993, Takata 2010, Suzuki 2015, Wu 2014, Li 2019]
- 7.5 (assay at); Oryza sativa, Homo sapiens, Porphyridium purpureum, Parachlorella kessleri, Escherichia coli, Synechococcus elongatus, Vibrio vulnificus [Akasaka 2009, Sawada 2014, Jo 2015]
- 7.5 (the branching enzyme is most active at 30°C and pH 7.5); Bacillus cereus [Takata 2005]
- 7.5-8 (soluble and insoluble enzyme form); Aquifex aeolicus [Takata 2003]
- 8; Neurospora crassa, Oryza sativa, Synechocystis sp. PCC 6803, Cyanobacterium sp. [Matsumoto 1983, Vu 2008, Lee 2008b, Suzuki 2015]
- 8 (assay at); Arabidopsis thaliana [Brust 2014]
- 8 (iodine assay); Deinococcus geothermalis, Deinococcus radiodurans [Palomo 2009]
- 8 (tandem reaction with potato phosphorylase at pH 7.0); Deinococcus geothermalis [Van Der Vlist 2008]
- 8.5 (assay at); Solanum tuberosum [Mukerjea 2013]
- 8.5 (recombinant enzyme); Thermomonospora curvata [Fan 2016]

Enzyme: EC 2.4.1.18: 1,4-alpha-glucan branching enzyme.

References:
[Blennow 1991] Blennow, A.; Johansson, G. Isolation of a Q-enzyme with Mr 103000 from potato tubers (1991), Phytochemistry, 30, 437-444.
[Takeda 1993] Takeda, Y.; Guan, H.P.; Preiss, J. Branching of amylose by the branching isoenzymes of maize endosperm (1993), Carbohydr. Res., 240, 253-263.
[Nakamura 1992] Nakamura, Y.; Takeichi, T.; Kawaguchi, K.; Yamanouchi, H. Purification of two forms of starch branching enzyme (Q-enzyme) from developing rice endosperm (1992), Physiol. Plant., 84, 329-335.
[Praznik 1992] Praznik, W.; Rammesmayer, G.; Spies, T. Characterization of the 1,4-alpha-D-glucan-branching 6-glycosyltransferase by in vitro synthesis of branched starch polysaccharides (1992), Carbohydr. Res., 227, 171-182.
[Baba 1982] Baba, T.; Arai, Y.; Ono, T.; Munakata, A.; Yamaguchi, H.; Itoh, T. Role of the recessive amylose-extender allele in starch biosynthesis of maize. Part II. Branching enzyme from amylomaize endosperms (1982), Carbohydr. Res., 107, 215-230.
[Boyer 1978] Boyer, C.D.; Preiss, J. Multiple forms of 1,4-alpha-D-glucan, 1,4-alpha-D-glucan-6-glycosyl transferase from developing Zea mays L. kernels (1978), Carbohydr. Res., 61, 321-334.
[Smyth 1988] Smyth, D.A. Some properties of starch branching enzyme from indica rice endosperm (Oryzae sativa L.) (1988), Plant Sci., 57, 1-8.
[Matsumoto 1983] Matsumoto, A.; Kamata, T.; Matsuda, K. Biosynthesis of glycogen in Neurospora crassa. Purification and properties of the branching enzyme (1983), J. Biochem., 94, 451-458.
[Zimmermann 1983] Zimmermann, C.P.; Gold, A.M. Isolation and characterization of glycogen branching enzyme from rabbit liver (1983), Biochemistry, 22, 3387-3392.
[Caudwell 1980] Caudwell, F.B.; Cohen, P. Purification and subunit structure of glycogen-branching enzyme from rabbit skeletal muscle (1980), Eur. J. Biochem., 109, 391-394.
[Boyer 1977] Boyer, C.; Preiss, J. Biosynthesis of bacterial glycogen. Purification and properties of the Escherichia coli b alpha-1,4-glucan: alpha-1,4-glucan 6-glycosyltansferase (1977), Biochemistry, 16, 3693-3699.
[Borovsky 1975b] Borovsky, D.; Smith, E.E.; Whelan, W.J. Purification and properties of potato 1,4-alpha-D-glucan:1,4-alpha-D-glucan 6-alpha-(1,4-alpha-glucano)-transferase. Evidence against a dual catalytic function in amylose-branching enzyme (1975), Eur. J. Biochem., 59, 615-625.
[Drummond 1972] Drummond, G.S.; Smith, E.E.; Whelan, W.J. Purification and properties of potato alpha-1,4-glucan. alpha-1,4-Glucan 6-glycosyltransferase (Q-enzyme) (1972), Eur. J. Biochem., 26, 168-176.
[Gibson 1971] Gibson, W.B.; Illingworth Brown, B.; Brown, D.H. Studies of glycogen branching enzyme. Preparation and properties of alpha-1,4-glucan- alpha-1,4-glucan 6-glycosyltransferase and its action on the characteristic polysaccharide of the liver of children with Type IV glycogen storage disease (1971), Biochemistry, 10, 4253-4262.
[Illingworth Brown 1966] Illingworth Brown, B.; Brown, D.H. alpha-1,4-Glucan:alpha-1,4-glucan 6-glycosyltransferase from mammalian muscle (1966), Methods Enzymol., 8, 395-403.
[Takata 2003] Takata, H.; Ohdan, K.; Takaha, T.; Kuriki, T.; Okada, S. Properties of branching enzyme from hyperthermophilic bacterium, Aquifex aeolicus, and its potential for production of highly-branched cyclic dextrin (2003), J. Appl. Glycosci., 50, 15-20.
[Nozaki 2001] Nozaki, K.; Hamada, S.; Nakamori, T.; Ito, H.; Sagisaka, S.; Yoshida, H.; Takeda, Y.; Honma, M.; Matsui, H. Major isoforms of starch branching enzymes in premature seeds of kidney bean (Phaseolus vulgaris L.) (2001), Biosci. Biotechnol. Biochem., 65, 1141-1148.
[Libessart 1998] Libessart, N.; Preiss, J. Arginine residue 384 at the catalytic center is important for branching enzyme II from maize endosperm (1998), Arch. Biochem. Biophys., 360, 135-141.
[Hilden 2000] Hilden, I.; Leggio, L.L.; Larsen, S.; Poulsen, P. Characterization and crystallization of an active N-terminally truncated form of the Escherichia coli glycogen branching enzyme (2000), Eur. J. Biochem., 267, 2150-2155.
[Hamada 2001] Hamada, S.; Nozaki, K.; Ito, H.; Yoshimoto, Y.; Yoshida, H.; Hiraga, S.; Onodera, S.; Honma, M.; Takeda, Y.; Matsui, H. Two starch-branching-enzyme isoforms occur in different fractions of developing seeds of kidney bean (2001), Biochem. J., 359, 23-34.
[Büttcher 1999] Büttcher, V.; Quanz, M.; Willmitzer, L. Molecular cloning, functional expression and purification of a glucan branching enzyme from Neisseria denitrificans(1) (1999), Biochim. Biophys. Acta, 1432, 406-412.
[Khoshnoodi 1996] Khoshnoodi, J.; Blennow, A.; Ek, B.; Rask, L.; Larsson, H. The multiple forms of starch-branching enzyme I in Solanum tuberosum (1996), Eur. J. Biochem., 242, 148-155.
[Mikkelsen 2001] Mikkelsen, R.; Binderup, K.; Preiss, J. Tyrosine residue 300 is important for activity and stability of branching enzyme from Escherichia coli (2001), Arch. Biochem. Biophys., 385, 372-377.
[Binderup 2002] Binderup, K.; Mikkelsen, J.; Preiss, J. Truncation of the amino terminus of branching enzyme changes its transfer pattern (2002), Arch. Biochem. Biophys., 397, 279-285.
[Devillers 2003] Devillers, C.H.; Piper, M.E.; Ballicora, M.A.; Preiss, J. Characterization of the branching patterns of glycogen branching enzyme truncated on the N-terminus (2003), Arch. Biochem. Biophys., 418, 34-38.
[Lim 2003] Lim, W.J.; Park, S.R.; Kim, M.K.; An, C.L.; Yun, H.J.; Hong, S.Y.; Kim, E.J.; Shin, E.C.; Lee, S.W.; Lim, Y.P.; Yun, H.D. Cloning and characterization of the glycogen branching enzyme gene existing in tandem with the glycogen debranching enzyme from Pectobacterium chrysanthemi PY35 (2003), Biochem. Biophys. Res. Commun., 300, 93-101.
[Mutisya 2003] Mutisya, J.; Sathish, P.; Sun, C.; Andersson, L.; Ahlandsberg, S.; Baguma, Y.; Palmqvist, S.; Odhiambo, B.; Aman, P.; Jansson, C. Starch branching enzymes in sorghum (Sorghum bicolor) and barley (Hordeum vulgare): comparative analyses of enzyme structure and gene expression (2003), J. Plant Physiol., 160, 921-930.
[Thiemann 2006] Thiemann, V.; Saake, B.; Vollstedt, A.; Schaefer, T.; Puls, J.; Bertoldo, C.; Freudl, R.; Antranikian, G. Heterologous expression and characterization of a novel branching enzyme from the thermoalkaliphilic anaerobic bacterium Anaerobranca gottschalkii (2006), Appl. Microbiol. Biotechnol., 72, 60-71.
[Takata 2005] Takata, H.; Kato, T.; Takagi, M.; Imanaka, T. Cyclization reaction catalyzed by Bacillus cereus branching enzyme, and the structure of cyclic glucan produced by the enzyme from amylose (2005), J. Appl. Glycosci., 52, 359-365.
[Murakami 2006] Murakami, T.; Kanai, T.; Takata, H.; Kuriki, T.; Imanaka, T. A novel branching enzyme of the GH-57 family in the hyperthermophilic archaeon Thermococcus kodakaraensis KOD1 (2006), J. Bacteriol., 188, 5915-5924.
[Hamada 2007] Hamada, S.; Ito, H.; Ueno, H.; Takeda, Y.; Matsui, H. The N-terminal region of the starch-branching enzyme from Phaseolus vulgaris L. is essential for optimal catalysis and structural stability (2007), Phytochemistry, 68, 1367-1375.
[Garg 2007] Garg, S.K.; Alam, M.S.; Kishan, K.V.; Agrawal, P. Expression and characterization of alpha-(1,4)-glucan branching enzyme Rv1326c of Mycobacterium tuberculosis H37Rv (2007), Protein Expr. Purif., 51, 198-208.
[Palomo 2009] Palomo, M.; Kralj, S.; van der Maarel, M.J.; Dijkhuizen, L. The unique branching patterns of Deinococcus glycogen branching enzymes are determined by their N-terminal domains (2009), Appl. Environ. Microbiol., 75, 1355-1362.
[Takata 2010] Takata, H.; Akiyama, T.; Kajiura, H.; Kakutani, R.; Furuyashiki, T.; Tomioka, E.; Kojima, I.; Kuriki, T. Application of branching enzyme in starch processing (2010), Biocatal. Biotransform., 28, 60-63.
[Vu 2008] Vu, N.T.; Shimada, H.; Kakuta, Y.; Nakashima, T.; Ida, H.; Omori, T.; Nishi, A.; Satoh, H.; Kimura, M. Biochemical and crystallographic characterization of the starch branching enzyme I (BEI) from Oryza sativa L (2008), Biosci. Biotechnol. Biochem., 72, 2858-2866.
[Akasaka 2009] Akasaka, T.; Vu, N.T.; Chaen, K.; Nishi, A.; Satoh, H.; Ida, H.; Omori, T.; Kimura, M. The action of rice branching enzyme I (BEI) on starches (2009), Biosci. Biotechnol. Biochem., 73, 2516-2518.
[Kim 2008] Kim, E.; Ryu, S.; Bae, H.; Huong, N.; Lee, S. Biochemical characterisation of a glycogen branching enzyme from Streptococcus mutans: Enzymatic modification of starch (2008), Food Chem., 110, 979-984.
[Ko 2009] Ko, Y.T.; Chung, P.S.; Shih, Y.C.; Chang, J.W. Cloning, characterization, and expression of mungbean (Vigna radiata L.) starch branching enzyme II cDNA in Escherichia coli (2009), J. Agric. Food Chem., 57, 871-879.
[Lee 2008b] Lee, B.H.; Yoo, Y.H.; Ryu, J.H.; Kim, T.J.; Yoo, S.H. Heterologous expression and characterization of glycogen branching enzyme from Synechocystis sp. PCC6803 (2008), J. Microbiol. Biotechnol., 18, 1386-1392.
[Yoon 2008] Yoon, S.A.; Ryu, S.I.; Lee, S.B.; Moon, T.W. Purification and characterization of branching specificity of a novel extracellular amylolytic enzyme from marine hyperthermophilic Rhodothermus marinus (2008), J. Microbiol. Biotechnol., 18, 457-464.
[Van Der Vlist 2008] Van Der Vlist, J.; Reixach, M.; Van Der Maarel, M.; Dijkhuizen, L.; Schouten, A.; Loos, K. Synthesis of branched polyglucans by the tandem action of potato phosphorylase and deinococcus geothermalis glycogen branching enzyme (2008), Macromol. Rapid Commun., 29, 1293-1297.
[Chaen 2012] Chaen, K.; Noguchi, J.; Omori, T.; Kakuta, Y.; Kimura, M. Crystal structure of the rice branching enzyme I (BEI) in complex with maltopentaose (2012), Biochem. Biophys. Res. Commun., 424, 508-511.
[Liu 2012] Liu, F.; Romanova, N.; Lee, E.A.; Ahmed, R.; Evans, M.; Gilbert, E.P.; Morell, M.K.; Emes, M.J.; Tetlow, I.J. Glucan affinity of starch synthase IIa determines binding of starch synthase I and starch branching enzyme IIb to starch granules (2012), Biochem. J., 448, 373-387.
[Roussel 2012] Roussel, X.; Lancelon-Pin, C.; Vikso-Nielsen, A.; Rolland-Sabate, A.; Grimaud, F.; Potocki-Veronese, G.; Buleon, A.; Putaux, J.L.; DHulst, C. Characterization of substrate and product specificity of the purified recombinant glycogen branching enzyme of Rhodothermus obamensis (2012), Biochim. Biophys. Acta, 1830, 2167-2177.
[Sawada 2014] Sawada, T.; Nakamura, Y.; Ohdan, T.; Saitoh, A.; Francisco, P.B.; Suzuki, E.; Fujita, N.; Shimonaga, T.; Fujiwara, S.; Tsuzuki, M.; Colleoni, C.; Ball, S. Diversity of reaction characteristics of glucan branching enzymes and the fine structure of alpha-glucan from various sources (2014), Arch. Biochem. Biophys., 562, 9-21.
[Jensen 2013] Jensen, S.; Larsen, F.; Bandsholm, O.; Blennow, A. Stabilization of semi-solid-state starch by branching enzyme-assisted chain-transfer catalysis at extreme substrate concentration (2013), Biochem. Eng. J., 72, 1-10.
[Feng 2015] Feng, L.; Fawaz, R.; Hovde, S.; Gilbert, L.; Chiou, J.; Geiger, J.H. Crystal structures of Escherichia coli branching enzyme in complex with linear oligosaccharides (2015), Biochemistry, 54, 6207-6218.
[Suzuki 2015] Suzuki, R.; Koide, K.; Hayashi, M.; Suzuki, T.; Sawada, T.; Ohdan, T.; Takahashi, H.; Nakamura, Y.; Fujita, N.; Suzuki, E. Functional characterization of three (GH13) branching enzymes involved in cyanobacterial starch biosynthesis from Cyanobacterium sp. NBRC 102756 (2015), Biochim. Biophys. Acta, 1854, 476-484.
[Mukerjea 2013] Mukerjea, R.; Gray, A.N.; Robyt, J.F. Significant increases in potato starch-synthase and starch-branching-enzyme activities by dilution with buffer containing dithiothreitol and polyvinyl alcohol 50 K (2013), Carbohydr. Res., 367, 25-28.
[Jo 2015] Jo, H.J.; Park, S.; Jeong, H.G.; Kim, J.W.; Park, J.T. Vibrio vulnificus glycogen branching enzyme preferentially transfers very short chains: N1 domain determines the chain length transferred (2015), FEBS Lett., 589, 1089-1094.
[Wu 2014] Wu, S.; Liu, Y.; Yan, Q.; Jiang, Z. Gene cloning, functional expression and characterisation of a novel glycogen branching enzyme from Rhizomucor miehei and its application in wheat breadmaking (2014), Food Chem., 159, 85-94.
[Makhmoudova 2014] Makhmoudova, A.; Williams, D.; Brewer, D.; Massey, S.; Patterson, J.; Silva, A.; Vassall, K.A.; Liu, F.; Subedi, S.; Harauz, G.; Siu, K.W.; Tetlow, I.J.; Emes, M.J. Identification of multiple phosphorylation sites on maize endosperm starch branching enzyme IIb, a key enzyme in amylopectin biosynthesis (2014), J. Biol. Chem., 289, 9233-9246.
[Dkhar 2015] Dkhar, H.K.; Gopalsamy, A.; Loharch, S.; Kaur, A.; Bhutani, I.; Saminathan, K.; Bhagyaraj, E.; Chandra, V.; Swaminathan, K.; Agrawal, P.; Parkesh, R.; Gupta, P. Discovery of Mycobacterium tuberculosis alpha-1,4-glucan branching enzyme (GlgB) inhibitors by structure- and ligand-based virtual screening (2015), J. Biol. Chem., 290, 76-89.
[Li 2015] Li, C.; Wu, A.; Go, R.; Malouf, J.; Turner, M.; Malde, A.; Mark, A.; Gilbert, R. The characterization of modified starch branching enzymes: toward the control of starch chain-length distributions (2015), PLoS ONE, 10, e0125507.
[Brust 2014] Brust, H.; Lehmann, T.; DHulst, C.; Fettke, J. Analysis of the functional interaction of Arabidopsis starch synthase and branching enzyme isoforms reveals that the cooperative action of SSI and BEs results in glucans with polymodal chain length distribution similar to amylopectin (2014), PLoS ONE, 9, e102364.
[Fan 2016] Fan, Q.; Xie, Z.; Zhan, J.; Chen, H.; Tian, Y. A glycogen branching enzyme from Thermomonospora curvata: characterization and its action on maize starch (2016), Starch Staerke, 68, 355-364.
[Na 2017] Na, S.; Park, M.; Jo, I.; Cha, J.; Ha, N. Structural basis for the transglycosylase activity of a GH57-type glycogen branching enzyme from Pyrococcus horikoshii (2017), Biochem. Biophys. Res. Commun., 484, 850-856 .
[Ban 2020b] Ban, X.; Wu, J.; Kaustubh, B.; Lahiri, P.; Dhoble, A.S.; Gu, Z.; Li, C.; Cheng, L.; Hong, Y.; Tong, Y.; Li, Z. Additional salt bridges improve the thermostability of 1,4-alpha-glucan branching enzyme (2020), Food Chem., 316, 126348 .
[Xu 2016] Xu, Q.; Cao, Y.; Ma, X.; Liu, L.; Wu, H.; Song, T.; Xu, H.; Qiao, D.; Cao, Y. Purification and characterization of a novel glycogen branching enzyme from Paenibacillus sp. SSG-1 and its application in wheat bread making (2016), Food Sci. Technol. Res., 22, 655-664 .
[Park 2019] Park, I.; Park, M.; Yoon, N.; Cha, J. Comparison of the structural properties and nutritional fraction of corn starch treated with thermophilic GH13 and GH57 alpha-glucan branching enzymes (2019), Foods, 8, 452 .
[Li 2019] Li, L.; Su, L.; Hu, F.; Chen, S.; Wu, J. Recombinant expression and characterization of the glycogen branching enzyme from Vibrio vulnificus and its application in starch modification (2019), Int. J. Biol. Macromol., 155, 987-994 .
[Liu 2017a] Liu, Y.; Li, C.; Gu, Z.; Xin, C.; Cheng, L.; Hong, Y.; Li, Z. Alanine 310 is important for the activity of 1,4-alpha-glucan branching enzyme from Geobacillus thermoglucosidans STB02 (2017), Int. J. Biol. Macromol., 97, 156-163 .
[Liu 2017b] Liu, Y.; Ban, X.; Li, C.; Gu, Z.; Cheng, L.; Hong, Y.; Li, Z. Met349 mutations enhance the activity of 1,4-alpha-glucan branching enzyme from Geobacillus thermoglucosidans STB02 (2017), J. Agric. Food Chem., 65, 5674-5680 .
[Mohtar 2016] Mohtar, N.S.; Abdul Rahman, M.B.; Raja Abd Rahman, R.N.; Leow, T.C.; Salleh, A.B.; Mat Isa, M.N. Expression and characterization of thermostable glycogen branching enzyme from Geobacillus mahadia Geo-05 (2016), PeerJ, 4, e2714 .
[Wang 2019] Wang, Z.; Xin, C.; Li, C.; Gu, Z.; Cheng, L.; Hong, Y.; Ban, X.; Li, Z. Expression and characterization of an extremely thermophilic 1,4-alpha-glucan branching enzyme from Rhodothermus obamensis STB05 (2019), Protein Expr. Purif., 164, 105478 .